NAD(+) biosynthesis in Nicotiana glauca (Glaucous tobacco) (Tree tobacco)

Class: Cofactor biosynthesis

Sub-pathway: nicotinate D-ribonucleotide from quinolinate
Step 1 of 1: Quinolinate phosphoribosyltransferase [decarboxylating] 1, gene QPT1, UniProt B2RFT0, EC 2.4.2.19
  quinolinate + 5-phospho-alpha-D-ribose 1-diphosphate + 2 H(+) => nicotinate beta-D-ribonucleotide + CO2 + diphosphate [RHEA:12733] PMID:22525250
  Function: Involved in the biosynthesis of pyridine alkaloid natural products, leading mainly to the production of anabasine, anatabine, nicotine and nornicotine, effective deterrents against herbivores with antiparasitic and pesticide properties (neurotoxins); nornicotine serves as the precursor in the synthesis of the carcinogen compound N'-nitrosonornicotine (NNN) (Probable) (PubMed:31276744). Involved in the catabolism of quinolinic acid (QA) (Probable).
  Evidence for the pathway: curator inference (PMID:22525250)
Step 1 of 1: Quinolinate phosphoribosyltransferase [decarboxylating] 2, mitochondrial, gene QPT2, UniProt B2RFS9, EC 2.4.2.19
  quinolinate + 5-phospho-alpha-D-ribose 1-diphosphate + 2 H(+) => nicotinate beta-D-ribonucleotide + CO2 + diphosphate [RHEA:12733] PMID:22525250
  Location: Mitochondrion
  Evidence for the pathway: curator inference (PMID:22525250)
